Relations of Homo sapiens TSSK4 in Comparative Toxicogenomics Database, through Pathway Commons

TSSK4 is affected by S-(1,2-dichlorovinyl)-L-cysteine [PMID 35811015]; aristolochic acid A [PMID 33212167]; formaldehyde [PMID 27905399]; lipopolysaccharide [PMID 35811015]; quercetin [PMID 21632981].